# Probable beta-hexosaminidase ARB_01353 (gene (REFSEQ) BETA-N-HEXOSAMINIDASE, UniProt D4AYT4, HMDBP13971); also called Allergen Pen c 20 homolog, Beta-GlcNAcase, Beta-N-acetylhexosaminidase, N-acetyl-beta-glucosaminidase

Organism: Trichophyton benhamiae CBS 112371
EC: 3.2.1.52
Specific function: Beta-hexosaminidase that shows a broad substrate specificity.
Domains: Glyco_hydro_20 (PF00728), Glycohydro_20b2 (PF14845)

## Pathways
Amino sugar and nucleotide sugar metabolism (map00520); Glycosaminoglycan degradation (map00531); Glycosphingolipid biosynthesis - ganglio series (map00604); Other glycan degradation (map00511); Various types of N-glycan biosynthesis (map00513)

## Gene Ontology
Biological process: carbohydrate metabolic process
Cellular component: extracellular region
Molecular function: beta-N-acetylhexosaminidase activity; N-acetyl-beta-D-galactosaminidase activity

## References
PMID 21247460, PMID 21919205